MNXR101516: UDPgalactose 1,2-diacylglycerol 3-beta-D-galactosyltransferase (n-C18 0)

Reaction: UDP + 1,2-Diacyl-3-beta-D-galactosyl-sn-glycerol (n-C18 0) = UDP-alpha-D-galactose + 1,2-dioctadecanoylglycerol
Not balanced or not checked.
Compounds:
- UDP (MNXM1102128; chebi:58223), C9H11N2O12P2, charge -3, SMILES O=C1C=CN([C@@H]2O[C@H](COP(=O)([O-])OP(=O)([O-])[O-])[C@@H](O)[C@H]2O)C(=O)N1
- 1,2-Diacyl-3-beta-D-galactosyl-sn-glycerol (n-C18 0) (MNXM146471; biggM:mgdg180)
- UDP-alpha-D-galactose (MNXM1104754; chebi:66914), C15H22N2O17P2, charge -2, SMILES O=C1C=CN([C@@H]2O[C@H](COP(=O)([O-])OP(=O)([O-])O[C@H]3O[C@H](CO)[C@H](O)[C@H](O)[C@H]3O)[C@@H](O)[C@H]2O)C(=O)N1
- 1,2-dioctadecanoylglycerol (MNXM4217; chebi:234601), C39H76O5, charge 0, SMILES CCCCCCCCCCCCCCCCCC(=O)OCC(CO)OC(=O)CCCCCCCCCCCCCCCCC

The same reaction in each source database:
- BiGG MGDG180 (UDPgalactose 1,2-diacylglycerol 3-beta-D-galactosyltransferase (n-C18 0)): H+ + UDP C9H11N2O12P2 + 1,2-Diacyl-3-beta-D-galactosyl-sn-glycerol (n-C18 0) = 1,2-Diacyl-sn-glycerol (dioctadecanoyl, n-C18:0) + UDPgalactose
